Equation: 2-glutathionyl-2-methylbut-3-en-1-ol = (3R)-3,4-epoxy-3-methylbut-1-ene + glutathione
Left side:
- 2-glutathionyl-2-methylbut-3-en-1-ol [S-(1-hydroxy-2-methylbut-3-en-2-yl)glutathione(1−)]: CHEBI:131718; formula C15H24N3O7S, charge -1; SMILES C=CC(C)(CO)SC[C@H](NC(=O)CC[C@H]([NH3+])C(=O)[O-])C(=O)NCC(=O)[O-]
Right side:
- (3R)-3,4-epoxy-3-methylbut-1-ene: CHEBI:131720; formula C5H8O, charge 0; SMILES C=C[C@]1(C)CO1
- glutathione [glutathionate(1−)]: CHEBI:57925; formula C10H16N3O6S, charge -1; SMILES [NH3+][C@@H](CCC(=O)N[C@@H](CS)C(=O)NCC(=O)[O-])C(=O)[O-]
Reaction SMILES (left to right): C=CC(C)(CO)SC[C@H](NC(=O)CC[C@H]([NH3+])C(=O)[O-])C(=O)NCC(=O)[O-]>>C=C[C@]1(C)CO1.[NH3+][C@@H](CCC(=O)N[C@@H](CS)C(=O)NCC(=O)[O-])C(=O)[O-]
Status: approved, chemically balanced.

Enzymes curated in Swiss-Prot (1 proteins, 1 organisms):
- Rhodococcus sp. (strain AD45): isoI (Q9RBP4; experimental; PMID:10094686, PMID:9687433)

Literature: PMID:10094686, PMID:9687433

Enzyme classification: EC 4.4.1.34, isoprene-epoxide--glutathione S-transferase
Cross-references: MetaCyc RXN-17592; KEGG R11411
Rhea entry RHEA:49568.
